# Tetracenomycin D3
KEGG compound C12368

Properties:
- Formula: C20H12O8
- Exact mass: 380.0532
- Mol weight: 380.30

Reactions:
- Tetracenomycin F1 + Oxygen <=> Tetracenomycin D3 + H2O (R06700, EC 1.13.12.21)
- Tetracenomycin D3 <=> Tetracenomycin B3 (R06701)
- Tetracenomycin D3 <=> Tetracenomycin D3 methylester (R06709)
- Tetracenomycin D3 <=> Tetracenomycin D1 (R06710)

Pathways:
- Biosynthesis of type II polyketide products (map01057)
- Metabolic pathways (map01100)
- Biosynthesis of secondary metabolites (map01110)

Modules:
- Tetracenomycin C/8-demethyltetracenomycin C biosynthesis, tetracenomycin F2 => tetracenomycin C/8-demethyltetracenomycin C (M00783)

Classification:
- Lipids > PK  Polyketides > PK13 Aromatic polyketides > PK1312 Other aromatic polyketides

Cross-references:
- CAS: 117241-61-9
- PubChem: 582758
- ChEBI: 32202
- KNApSAcK: C00017937
- J-GLOBAL: J575.133K
